Candidate Caenorhabditis elegans genes, from OCR of the figure and alias matching: lin-7, eps-8, lin-2

Caption: A model for EPS-8 function during vulval fate specification. The inductive AC signal upregulates EPS-8 expression in the 1° VPC (P6.p), where EPS-8 associates with LIN-2 to retain LET-23 EGFR on the basolateral plasma membrane. In the adjacent 2° VPCs (P5.p and P7.p) EPS-8 levels are low due to the lateral inhibition of the EGFR/RAS/MAPK signaling pathway by LIN-12 NOTCH, and LET-23 is therefore rapidly internalized and degraded in the 2° lineage.
Paper: Cell fate-specific regulation of EGF receptor trafficking during Caenorhabditis elegans vulval development. Attila Stetak, et al. EMBO J. 2006 Jun 7;25(11):2347-2357. PMC1478196, F6
Pathway figure: EPS-8 function during vulval fate specification
